Reaction: acetyl-CoA + alpha-2,8-Linked polymer of sialic acid = CoA + Polysialic acid acetylated at O-9
Not balanced or not checked.

The same reaction in each source database:
- ModelSEED: Acetyl-CoA + alpha-2,8-Linked polymer of sialic acid = CoA + Polysialic acid acetylated at O-9

Names: acetyl-CoA:polysialic-acid O-acetyltransferase; R07249; polysialic-acid O-acetyltransferase
EC numbers: 2.3.1.136 (polysialic-acid O-acetyltransferase)
Source identifiers: ModelSEED rxn07216
MetaNetX MNXR149832
